Regulated entity: MLH1
Type: protein
Organism: Homo sapiens
Identifier: P40692
Protein name: DNA mismatch repair protein Mlh1

Curated causal relations that act on it:
ABL1 (Tyrosine-protein kinase ABL1) stabilizes MLH1 by phosphorylation.
  Evidence (PMID 36338985; Homo sapiens): We also observed phosphorylation of MLH1 by ABL1 in an in vitro kinase assay with purified recombinant ABL1 and MLH1, confirming there is a direct phosphorylation between ABL1 and the MLH1 component of the MLH1-PMS2 heterodimer. we propose that ABL1 prevents MLH1 from being targeted for degradation by the chaperone Hsp70 and that in the absence of ABL1 activity at least a portion of MLH1 is degraded.

TP53 (Cellular tumor antigen p53) up-regulates the quantity of MLH1 by transcriptional regulation.
  Evidence (PMID 15781865; Homo sapiens): .... numerous potentially novel targets, including the DNA mismatch repair genes MLH1 and PMS2. Both of these genes were determined to be responsive to DNA damage and p53 activation in normal human fibroblasts, and have p53-response elements within their first intron.